Possible Homo sapiens genes, matched automatically to the figure's text: HOXD13, PRKAG2, PRKAA1, PRKAA2, PRKAB1, PRKAB2, PRKAG1, PRKAG3, MTOR

Caption: Spermidine (SPD) stimulated the AMPK/mTOR pathway in order to enhance autophagic flux and thus alleviated myocardial injury after MI. Additionally, suppression of oxidative stress and inflammatory responses by spermidine could also contribute to the amelioration of MI‐induced myocardial injury
Paper: Spermidine‐enhanced autophagic flux improves cardiac dysfunction following myocardial infarction by targeting the AMPK/mTOR signalling pathway. Jing Yan, et al. Br J Pharmacol. 2019 Sep;176(17):3126-3142. PMC6692641, F10
Pathway figure: Spermidine (SPD) stimulated the AMPK/mTOR pathway in order to enhance autophagic flux and thus alleviated myocardial injury after MI
